T1DM candidate genes acting at the beta-cell level mainly play a role in three pathways (): (1) Regulate the innate immune response and pathways important for antiviral activity, such as the type 1 IFN signaling pathway (IFIH1, TYK2, PTPN2)
Advances in Knowledge of Candidate Genes Acting at the Beta-Cell Level in the Pathogenesis of T1DM. Haipeng Pang, et al. Front Endocrinol (Lausanne). 2020;11:119. PMC7080653, Figure 1

T1DM candidate genes acting at the beta-cell level mainly play a role in three pathways (): (1) Regulate the innate immune response and pathways important for antiviral activity, such as the type 1 IFN signaling pathway (IFIH1, TYK2, PTPN2). (2) Modulate susceptibility to proapoptotic stimuli (BACH2, TNFAIP3, ERBB3, HIP14, STX4, CTSH, PTPN2). (3) Affect beta-cell phenotypes, primarily insulin production (GLIS3). Candidate genes in green and red represent protective and predisposing candidates, respectively. Some candidate genes clearly participate in more than one pathway.

Automatic matches of the figure's words to Homo sapiens gene names (unchecked): TYK2, JAK1, PTPN2, BACH2, CTSH, TNFAIP3, STX4, STAT1, IRF9, GLIS3, ERBB3, CLEC16A
